Pathway figure: Bone anabolism regulated by statins
Paper: Mechanisms of bone anabolism regulated by statins. Feng Ruan, et al. Biosci Rep. 2012 Dec 1;32(6):511-519. PMC3499024, Figure 2
Automatic matches of the figure's words to Homo sapiens gene names (unchecked): RHO, BMP2, RUNX2

Caption: Statins activate Ras by inhibiting the synthesis of FPP, and then stimulate the expression of BMP-2 through the PI3K/Akt/MAPK pathway. BMP-2 up-regulates the expression of the Runx2 gene, and phosphorylated Runx2 stimulates a series of bone-specific gene transcriptions and promotes the differentiation of osteoblasts. The inhibition FPP synthesis inactivates Rho and MKP-1 by decreasing GR production, which abolishes the negative effects of Rho and MKP-1 on osteogenesis. FPP is a transcriptional activator of GR that activates MKP-1 to dephosphorylate MAPKs, and GGPP converted from FPP inhibits the differentiation of osteoblasts by activating Rho. Statins inhibit osteoblast apoptosis by stimulating Smad3. In addition, statins regulate the OPG/RANKL/RANK signalling pathway by increasing the expression of ER, thereby inhibiting osteoclastogenesis.
